Olfr617 (MGI:MGI:3030451)
Organism: Mus musculus
Type: Gene Ontology causal activity model

Annotated activities:
- Or52z12 acts causally upstream of or within sensory perception of smell [PMID 14611657]
- Or52z12 acts causally upstream of or within G protein-coupled receptor signaling pathway [PMID 14611657]
- Or52z12 has olfactory receptor activity [PMID 14611657]
Other statements:
- Or52z12 (located in membrane) [PMID 14611657]